mtc (ZFIN:ZDB-GENE-070117-2200)
GO-CAM causal activity model. Organism: Danio rerio.

Annotated activities:
- ZDB-GENE-070117-2200 acts causally upstream of or within ear development [mutant phenotype: PMID 9007244]